(Z)-9-tricosene biosynthesis (MetaCyc pathway)

3 reactions in ModelSEED biochemistry, ordered through shared intermediates.

1. NADPH + O2 + H+ + (15Z)-tetracos-15-enal => H2O + NADP + CO2 + (9Z)-tricos-9-ene
  15-tetracosanal carbonylase, rxn23546; EC 4.1.99.-
2. NAD + CoA + (15Z)-tetracos-15-enal <=> NADH + H+ + Nervonoyl-CoA
  (Z)-15-tetracosenoyl-CoA reductase, rxn23548; EC 1.2.1.-; dG'0 -1.6 +/- 0.4 kcal/mol (eQuilibrator)
3. O2 + Reduced flavin + (15Z)-tetracos-15-enal <=> H2O + CO2 + H+ + Flavin + (9Z)-tricos-9-ene
  unnamed reaction, rxn45304

Classes: Alkene Biosynthesis; Olefin Biosynthesis; Carbohydrate Biosynthesis